Damaging, Red blood cells; hemolysis leads to Increase, RBC congestion in liver
Key event relationship 279, AOP-Wiki
Upstream event: Damaging, Red blood cells; hemolysis
Downstream event: Increase, RBC congestion in liver

Part of:
- Oxidation of iron in hemoglobin leading to hematotoxicity (AOP 31)